15-deoxy-Δ12,14-PGJ2
Type: synthetic organic

Targets:
DP1 receptor [PTGDR] (agonist, full agonist; pKi 6.6; human; PMID 9579725)
DP2 receptor [PTGDR2] (agonist, full agonist; pKi 8.5; human; PMID 12466225)
DP2 receptor [Ptgdr2] (agonist, full agonist; pKi 7.6; mouse; PMID 12721327)